MNXR187776: reaction in the MetaNetX namespace

Reaction: RNASE-R-DEGRADATION-SUBSTRATE-RNA (MNXM1101154) + 2 H2O (WATER) = 2 nucleoside 5'-phosphate (MNXM737906) + 5'-Phosphodinucleotide (MNXM94284)
Not balanced or not checked.
Compounds:
- RNASE-R-DEGRADATION-SUBSTRATE-RNA (MNXM1101154; seedM:cpd37134)
- H2O (WATER; mnx:WATER), H2O, charge 0, SMILES [H]O[H]
- nucleoside 5'-phosphate (MNXM737906; chebi:16701), C5H9O6P*2, charge 0, SMILES [*][C@@H]1[C@H](O)[C@@H](COP(=O)(O)O)O[C@H]1[*]
- 5'-Phosphodinucleotide (MNXM94284; keggC:C03236), C10H18O13P2*2, charge 0, SMILES [*][C@@H]1O[C@H](COP(=O)(O)O[C@H]2[C@@H](O)[C@H]([*])O[C@@H]2COP(=O)(O)O)[C@@H](O)[C@H]1O

The same reaction in each source database:
- ModelSEED rxn48036: 2 H2O + RNASE-R-DEGRADATION-SUBSTRATE-RNA = 5'-Phosphodinucleotide + 2 Nucleoside-Monophosphates
